SKI: innate immunity interactions
Curated in InnateDB. Organism: Homo sapiens.

- HDAC3 interacts with SKI (physical association). tandem affinity purification, epithelial cell, cervical cancer cell line, PMID 19032343; anti tag coimmunoprecipitation, epithelial cell, cervical cancer cell line, PMID 19032343; affinity chromatography technology, PMID 16987993; affinity chromatography technology, PMID 19032343; affinity chromatography technology, PMID 19341714; affinity chromatography technology, PMID 17621263
- PRDM16 interacts with SKI (physical association). anti tag coimmunoprecipitation, fibroblast, kidney, PMID 20661427; anti bait coimmunoprecipitation, gastric adenocarcinoma cell line, PMID 20661427; affinity chromatography technology, PMID 19049980
- PRMT5 interacts with SKI (physical association). tandem affinity purification, epithelial cell, cervical cancer cell line, PMID 19032343; anti tag coimmunoprecipitation, epithelial cell, cervical cancer cell line, PMID 19032343; affinity chromatography technology, PMID 19032343
- SKI interacts with SMAD2 (physical association). anti tag coimmunoprecipitation, epithelial cell, embryonic kidney cell line, PMID 12764135; tandem affinity purification, epithelial cell, cervical cancer cell line, PMID 19032343; tandem affinity purification, keratinocyte, keratinocyte cell line, PMID 18729074; affinity chromatography technology, PMID 19032343; affinity chromatography technology, PMID 14699069; affinity chromatography technology, PMID 20959473; affinity chromatography technology, PMID 21149449; affinity chromatography technology, PMID 10485843; affinity chromatography technology, PMID 18729074; affinity chromatography technology, PMID 12764135
- SMAD3 interacts with SKI (physical association). coimmunoprecipitation, PMID 12857746; pull down, epithelial cell, embryonic kidney cell line, PMID 12764135; anti tag coimmunoprecipitation, epithelial cell, embryonic kidney cell line, PMID 12764135; anti tag coimmunoprecipitation, fibroblast, kidney, PMID 19049980; tandem affinity purification, epithelial cell, cervical cancer cell line, PMID 19032343; affinity chromatography technology, PMID 19032343; affinity chromatography technology, PMID 12857746; affinity chromatography technology, PMID 14699069; affinity chromatography technology, PMID 12426322; affinity chromatography technology, PMID 19875456; affinity chromatography technology, PMID 14525983; affinity chromatography technology, PMID 12764135; anti tag coimmunoprecipitation, epithelial cell, lung, PMID 10549282
- SMAD4 interacts with SKI (physical association). two hybrid, PMID 15231748; anti tag coimmunoprecipitation, epithelial cell, embryonic kidney cell line, PMID 12764135; tandem affinity purification, epithelial cell, cervical cancer cell line, PMID 19032343; anti tag coimmunoprecipitation, epithelial cell, cervical cancer cell line, PMID 19032343; anti bait coimmunoprecipitation, epithelial cell, cervical cancer cell line, PMID 19032343; affinity chromatography technology, PMID 19032343; affinity chromatography technology, PMID 12857746; affinity chromatography technology, PMID 14699069; affinity chromatography technology, PMID 20959473; affinity chromatography technology, PMID 10531062; affinity chromatography technology, PMID 15761153; affinity chromatography technology, PMID 14525983; affinity chromatography technology, PMID 12764135
- SMAD7 interacts with SKI (physical association; SMAD7 dna). chromatin immunoprecipitation assay, epithelial cell, cervical cancer cell line, PMID 19032343
- TBL1XR1 interacts with SKI (physical association). tandem affinity purification, epithelial cell, cervical cancer cell line, PMID 19032343; anti tag coimmunoprecipitation, epithelial cell, cervical cancer cell line, PMID 19032343; affinity chromatography technology, PMID 19032343